Organism: Arabidopsis thaliana
Source: AraCyc PMN 17

Reaction steps:
1. formaldehyde + a tetrahydrofolate => a 5,10-methylenetetrahydrofolate + H2O (EC 2.1.2; spontaneous)
2. a 5,10-methylenetetrahydrofolate + NADP+ <=> a 5,10-methenyltetrahydrofolate + NADPH (EC 1.5.1.5)
   enzyme: methylenetetrahydrofolate dehydrogenase (NADP(+)), encoded by AT3G12290, AT4G00620, AT4G00600, AT2G38660
3. a 5,10-methenyltetrahydrofolate + H2O <=> a 10-formyltetrahydrofolate + H+ (EC 3.5.4.9)
   enzyme: methenyltetrahydrofolate cyclohydrolase, encoded by AT3G12290, AT4G00620, AT4G00600, AT2G38660
4. a 10-formyltetrahydrofolate + H2O => a tetrahydrofolate + formate + H+ (EC 3.5.1.10)
   enzyme: formyltetrahydrofolate deformylase, encoded by AT5G47435, AT4G17360

Genes (6): AT3G12290, EMB3127, AT4G00600, AT2G38660, AT5G47435, AT4G17360

The pathway described above is: formaldehyde oxidation VII (THF pathway)

Identifier: PWY-7909
Pathway class: Formaldehyde Oxidation
References: PMID 11073907, 26303953, 12368456, 22610424

Summary:
Supporting evidence for this pathway in Arabidopsis thaliana col: This pathway is on the list of Accept-If-Predicted Pathways (AIPP) generated for the COMET project, which includes pathways that are present widely throughout the plant kingdom. The AIPP list contains pathways that are automatically accepted if they are predicted for any plant species database. However, AIPP pathways are not automatically imported into databases if they are not predicted by the Pathologic program. Summary from MetaCyc: General Background The detoxification of the highly toxic formaldehyde is a major biochemical necessity for most life forms. In the case of methylotrophic bacteria, formaldehyde is not just a toxic compound, but also a central intermediate. It has been suggested that the formaldehyde concentration in the cytoplasm of a methylotroph would rise to 100mM in less than 1 minute if formaldehyde consumption would stop [PMID 11073907]. Several different pathways for Formaldehyde Oxidation are known in bacteria, encoded by unrelated or distantly related genes. About This Pathway Different variations of this pathway are known - one utilizes the cofactor tetrahydrofolate (H4F), while the other uses the "archaea-like" cofactor tetrahydromethanopterin (H4MPT). The reaction of formaledehyde with tetrahydrofolate is spontaneous [PMID 5954363, 14645276], but the condensation of formaldehyde with tetrahydromethanopterin is catalyzed by an enzyme (EC 4.2.1.147). It has been shown that in some well-studied methylotrophs such as Methylobacterium extorquens the different variants of the pathway run in opposite directions and serve very different physiological roles. The tetrahydrofolate-based pathway is a major biosynthetic pathway (formate assimilation into 5,10-methylenetetrahydrofolate), while the tetrahydromethanopterin-based pathway is used mostly for the generation of reducing power (formaldehyde oxidation VI (H4MPT pathway)). However, a tetrahydrofolate-based formaldehyde oxidation pathway has been reported in the facultative methylotroph Bacillus methanolicus [PMID 26303953]. During methylotrophic growth the organism produces large amounts of formaldehyde that must be processed. The presence of a linear formaldehyde oxidation pathway that includes formaldehyde dehydrogenase and formate dehydrogenase in Bacillus methanolicus has been reported already in 2002, although the nature of the cofactor involved was not known at the time [PMID 12368456]. Surprisingly, bioinformatic analysis of the genome suggested that the pathway uses the tetrahydrofolate cofactor [PMID 22610424]. Experiments using 13C labeled formaldehyde have confirmed that exposure to fomaldehyde results in the appearance of "formyltetrahydrofolate. THF usually carries several glutamate residues, with the exact numbers depending on the species. In the case of Bacillus methanolicus, only tetrahydropteroyl tri-L-glutamate and tetrahydropteroyl tetra-L-glutamate versions of tetrahydrofolate are used in formaldehyde oxidation [PMID 26303953]. Including this pathway, four different formaldehyde-metabolizing pathways operate in Bacillus methanolicus: one assimilatory pathway (formaldehyde assimilation II (assimilatory RuMP Cycle)) and three dissimilatory pathways - formaldehyde oxidation I, formaldehyde oxidation VII (THF pathway), and formaldehyde oxidation V (bacillithiol-dependent) [PMID 26303953].
